Target: kallikrein related peptidase 7
Class: enzyme
Family: S1: Chymotrypsin
Genes: human KLK7; mouse Klk7; rat Klk7

Ligands:
1. compound 3 [PMID: 23849879] (inhibitor, inhibition; pIC50 7.4; human; PMID 23849879)
2. compound 4d [PMID: 25489658] (inhibitor, inhibition, selective; pIC50 7.2; human; PMID 25489658)